Etv3 (ets variant 3)
Mus musculus, PhosphoSitePlus regulatory sites

Protein type: DNA-binding
UniProt: Q8R4Z4

Modified sites with a known effect (4):
- S139 phosphorylation: SSGVVPQsAPPVPTA | process: transcription, induced | note: phosphorylation by ERK2 relieves repression by ETV3 | PMID 22028470
- S159 phosphorylation: FPPLDSHsPTGDVQP | process: transcription, induced | note: phosphorylation by ERK2 relieves repression by ETV3 | PMID 22028470
- S245 phosphorylation: AMYPDPHsPFAISPV | process: transcription, induced | note: phosphorylation by ERK2 relieves repression by ETV3 | PMID 22028470
- S250 phosphorylation: PHSPFAIsPVPGRGG | process: transcription, induced | note: phosphorylation by ERK2 relieves repression by ETV3 | PMID 22028470
